H4C4 (Homo sapiens): relations recorded in PhosphoSitePlus

H4C4 has its phosphorylation controlled by PAK2 [PMID 16674116, 16807684, 17494752, 18212344, 18669648, 19690332 and 35 more]; TNK2 [PMID 17360941, 18083107, 19764811, 20068231, 20164059, 20833797 and 16 more]; TRPM6 [PMID 17644761, 28784805, 30270107].